MIBiG BGC0001556: combamide

Organism: Streptomyces sp. (NCBI taxon 1931)
Biosynthetic class: NRPS, Type I; PKS
Locus: MH167394.1
Annotation: completeness unknown, quality questionable.

Compounds
- combamide: bioactivity: antibacterial, cytotoxic

Genes, in cluster order
- AWO77085.1 (221 aa, + strand): hypothetical protein
- AWO77086.1 (292 aa, - strand): oxidoreductase. predicted role: biosynthetic, additional
- cbmE (AWO77087.1; 277 aa, + strand): sterol desaturase family protein
- cbmA (AWO77084.1; 3334 aa, + strand): hybrid non-ribosomal peptide synthetase/type I polyketide synthase. predicted role: biosynthetic; domain order PKS_KS(Hybrid-KS) - PKS_AT - PKS_DH - PKS_KR - PKS_PP - Condensation_LCL - AMP-binding - PCP - Thioesterase
- cbmB (AWO77088.1; 554 aa, + strand): NAD(P)/FAD-dependent oxidoreductase. predicted role: biosynthetic, additional
- cbmC (AWO77089.1; 577 aa, + strand): NAD(P)/FAD-dependent oxidoreductase. predicted role: biosynthetic, additional
- cbmD (AWO77090.1; 398 aa, + strand): cytochrome P450. predicted role: biosynthetic, additional; domains p450
- AWO77092.1 (227 aa, + strand): GntR family transcriptional regulator. predicted role: regulatory
- AWO77091.1 (426 aa, - strand): MFS transporter. predicted role: transport

References: PMID 29792712